Kinetic measurements of one enzymatic reaction
Medicago truncatula: Hexosyltransferases (EC 2.4.1), UGT78G1 (A6XNC6). Source: A functional genomics approach to (iso)flavonoid glycosylation in the model legume Medicago truncatula (PMID 17437063).
  - forward direction

Reaction: UDP-D-glucose + Cyanidin <-> UDP + Cyanidin 3-O-glucoside (SABIO-RK)